# Tropine
KEGG compound C00729
Also called: 3alpha-Tropanol

Properties
- Formula: C8H15NO
- Exact mass: 141.1154
- Mol weight: 141.21

Reactions
- Tropine + NADP+ <=> Tropinone + NADPH + H+ (R02832, EC 1.1.1.206)
- Atropine + H2O <=> Tropine + Tropate (R03563, EC 3.1.1.10)
- Tropate + Tropine <=> L-Hyoscyamine + H2O (R03564)
- Acetyl-CoA + Tropine <=> CoA + Acetyltropine (R06735, EC 2.3.1.185)
- Tropine + Phenyllactylglucose <=> Littorine + D-Glucose (R08432, EC 2.4.1.400, 2.3.1.-)
- Acyl-CoA + Tropine <=> CoA + O-Acyltropine (R08712, EC 2.3.1.185)

Pathways
- Tropane, piperidine and pyridine alkaloid biosynthesis (map00960)
- Biosynthesis of alkaloids derived from ornithine, lysine and nicotinic acid (map01064)
- Metabolic pathways (map01100)
- Biosynthesis of secondary metabolites (map01110)

Classification
- Phytochemical compounds > Alkaloids > Alkaloids derived from ornithine > Tropane alkaloids

Cross-references
- CAS: 120-29-6
- PubChem: 3994
- KNApSAcK: C00002306
- PDB-CCD: PTO[PDBj]
- NIKKAJI: J265.579I
